Organism: Neisseria gonorrhoeae (strain NCCP11945)

Member: Anhydro-N-acetylmuramic acid kinase, gene anmK (NGK_1884), UniProt B4RQI7, EC 2.7.1.170
  1,6-anhydro-N-acetyl-beta-muramate + ATP + H2O = N-acetyl-D-muramate 6-phosphate + ADP + H(+) [RHEA:24952]
  Function: Catalyzes the specific phosphorylation of 1,6-anhydro-N-acetylmuramic acid (anhMurNAc) with the simultaneous cleavage of the 1,6-anhydro ring, generating MurNAc-6-P. Is required for the utilization of anhMurNAc either imported from the medium or derived from its own cell wall murein, and thus plays a role in cell wall recycling.
  Evidence for the pathway: by sequence model
Member: Beta-hexosaminidase, gene nagZ (NGK_0181), UniProt B4RQ67, EC 3.2.1.52
  Hydrolysis of terminal non-reducing N-acetyl-D-hexosamine residues in N-acetyl-beta-D-hexosaminides.
  Location: Cytoplasm
  Evidence for the pathway: by sequence model

Pathway: peptidoglycan recycling (cell wall biogenesis) in Neisseria gonorrhoeae (strain NCCP11945).
